Organism: Shewanella pealeana (strain ATCC 700345 / ANG-SQ1)

Sub-pathway: dimethylallyl diphosphate from (2E)-4-hydroxy-3-methylbutenyl diphosphate
Step 1 of 1: 4-hydroxy-3-methylbut-2-enyl diphosphate reductase, gene ispH (Spea_1086), UniProt A8H1H6, EC 1.17.7.4
  isopentenyl diphosphate + 2 oxidized [2Fe-2S]-[ferredoxin] + H2O = (2E)-4-hydroxy-3-methylbut-2-enyl diphosphate + 2 reduced [2Fe-2S]-[ferredoxin] + 2 H(+) [RHEA:24488]
  dimethylallyl diphosphate + 2 oxidized [2Fe-2S]-[ferredoxin] + H2O = (2E)-4-hydroxy-3-methylbut-2-enyl diphosphate + 2 reduced [2Fe-2S]-[ferredoxin] + 2 H(+) [RHEA:24825]
  Cofactors: [4Fe-4S] cluster
  Function: Catalyzes the conversion of 1-hydroxy-2-methyl-2-(E)-butenyl 4-diphosphate (HMBPP) into a mixture of isopentenyl diphosphate (IPP) and dimethylallyl diphosphate (DMAPP). Acts in the terminal step of the DOXP/MEP pathway for isoprenoid precursor biosynthesis.
  Evidence for the pathway: by sequence model

Pathway: dimethylallyl diphosphate biosynthesis (isoprenoid biosynthesis) in Shewanella pealeana (strain ATCC 700345 / ANG-SQ1).
